CENPK
Type: protein
Organism: Homo sapiens
Identifier: Q9BS16
Protein name: Centromere protein K

Targets:
1. CENPK up-regulates the activity of SOX6 by binding. PMID 10996314
2. CENPK is a component of CCAN complex (complex). PMID 18007590